# cytochrome P450 family 144
KEGG ortholog K21200
Symbol: CYP144

[Genes in model organisms]
  Mycobacterium tuberculosis H37Rv: cyp144
